Curated chemical-gene interactions, Comparative Toxicogenomics Database
Organism: Diaphanosoma celebensis

The compound affects the expression of mRNA:
- ECR (PMID 31030948)

The compound results in decreased expression of mRNA alternative form:
- ECR (PMID 31030948)

The compound results in decreased expression of mRNA:
- USP (PMID 31030948)

Effects on cell and tissue processes:
- the compound results in decreased hatching, in Body Regions (PMID 36087704)
- the compound affects nuclear receptor activity, in Tissues (PMID 36087704)
- [the compound affects nuclear receptor activity] which affects the susceptibility to Ecdysteroids, in Tissues (PMID 36087704)
- [the compound affects nuclear receptor activity] which affects the susceptibility to Juvenile Hormones, in Tissues (PMID 36087704)
- the compound results in increased positive regulation of brood size (PMID 36087704)

Compound: bisphenol F (MeSH C000611646)
